ACTL6A
Type: protein
Organism: Homo sapiens
Identifier: O96019
Protein name: Actin-like protein 6A

Targets:
1. ACTL6A is a component of Embryonic stem cell-specific SWI/SNF (complex). PMID 19279220
2. ACTL6A is a component of GBAF (complex). PMID 30397315
3. ACTL6A is a component of INO80 complex (complex). PMID 25016522
4. ACTL6A is a component of Muscle cell-specific SWI/SNF ARID1A variant (complex). PMID 11073988
5. ACTL6A is a component of Muscle cell-specific SWI/SNF ARID1B variant (complex). PMID 11073988
6. ACTL6A is a component of Neural progenitor-specific SWI/SNF (complex). PMID 25195934
7. ACTL6A is a component of NuA4 complex (complex). PMID 14966270
8. ACTL6A is a component of SWI/SNF ACTL6A-ARID1A-SMARCA2 variant (complex). PMID 30397315
9. ACTL6A is a component of SWI/SNF complex (complex). PMID 15627498